erbb egf
Organism: Homo sapiens
Source: HPMR, functional category of intercellular communication
Parent category: receptor

Members (4):
EGFR, ERBB2, ERBB3, ERBB4